ribose phosphorylation (MetaCyc pathway; reactions matched in BKMS-react)

- ribokinase (EC 2.7.1.15) [Homo sapiens RBKS; Mus musculus Rbks; Saccharomyces cerevisiae S288C RBK1; Escherichia coli K-12 rbsK; Arabidopsis thaliana RBSK; Bacillus subtilis subsp. subtilis str. 168 ccrZ, rbsK]: ATP + D-ribose = ADP + D-ribose 5-phosphate
   note: natural substrates
   ids: KEGG R01051; MetaCyc RIBOKIN-RXN; BRENDA BR47755
- D-ribose pyranase (EC 5.4.99.62) [Escherichia coli K-12 fucU, rbsD; Bacillus subtilis subsp. subtilis str. 168 rbsD]; no enzyme assigned; spontaneous reaction (EC 0.0.0.0): beta-D-ribopyranose = beta-D-ribofuranose
   note: natural substrates
   ids: KEGG R08247; MetaCyc RXN-14904,RXN0-5304; BRENDA BR51157,BR52879
Gene names in square brackets are Swiss-Prot proteins with that EC number.